Complex: LINC complex, SUN2-KASH5 variant
Organism: Homo sapiens
Complex Portal accession: CPX-7666
Also called: Linker of Nucleoskeleton and Cytoskeleton complex
Assembly: Heterododecamer

Forms immediately below the outer nuclear membrane and traverses the nuclear envelope to mechanically couple cytoskeletal and nuclear components across the nuclear envelope, allowing the transmission of force. KASH5 binds to the dynein motor and through this with the microtubule network.

Properties: Forms a 6:6 complex in which two constituent 3:3 complexes, two SUN trimers and three KASH dimers, are joined by a hinge formed by SUN's trimeric C-terminal heads interacting head-to-head..SUN proteins cross the approximately 50 nm peri-nuclear space and the inner nuclear membrane, enabling their N-termini to bind to nuclear structures. KASH domain proteins cross the outer nuclear membrane and have large cytoplasmic extensions to enable their N-termini to bind to the cytoskeleton. Higher order assemblies allow the formation of a branched LINC complex network

Gene Ontology: meiotic nuclear membrane microtubule tethering complex (GO:0034993); cytoskeleton-nuclear membrane anchor activity (GO:0140444)

Components:
1. KASH5 (Protein KASH5, UniProt Q8N6L0), 6 copies
2. SUN2 (SUN domain-containing protein 2, UniProt Q9UH99), 6 copies

Evidence: physical interaction evidence used in manual assertion (ECO:0000353); intact:EBI-42472376
References: PMID 33393904, PMID 22632968